# Lysine regulon

Organism: Clostridium beijerincki NCIMB 8052
Source: RegPrecise 3
Regulator type: RNA regulatory element
Size: 2 genes in 2 operons
Method: comparative genomics reconstruction; positions are relative to the first gene's start codon

Regulated operons:
Operon lysP
  Element: TAACTAAGATAGAGG... at -327 (score 123.8)
  lysP (Cbei_0788): Lysine-specific permease
Operon lysA
  Element: GACCTGGGGTAGAGG... at -487 (score 86.1)
  lysA (Cbei_4787): Diaminopimelate decarboxylase (EC 4.1.1.20)

Biological process: Lysine biosynthesis
Effector: Lysine
Regulator family: RF00168
Regulog: Lysine - Clostridiaceae
